Retreg2 (MGI:MGI:2388278)
GO-CAM causal activity model. Organism: Mus musculus.

Annotated activities:
- Retreg2 has endoplasmic reticulum-autophagosome adaptor activity [PMID 34338405]
- Retreg2 acts causally upstream of or within reticulophagy [PMID 34338405]
- Retreg2 acts causally upstream of or within collagen catabolic process [PMID 34338405]
- Retreg2 acts causally upstream of or within endoplasmic reticulum organization [PMID 34338405]
Other statements:
- Retreg2 (located in endoplasmic reticulum) [PMID 34338405]